birA regulon
Escherichia coli str. K-12 substr. MG1655, Abasy Atlas

Regulator gene: b3973, DNA-binding transcriptional repressor/biotin-

Repressed targets (5):
- bioB (b0775), biotin synthase monomer: strong evidence
- bioC (b0777), malonyl-[acp] methyltransferase: strong evidence
- bioD1 (b0778), dethiobiotin synthetase: strong evidence
- bioA (b0774), adenosylmethionine-8-amino-7-oxononanoate aminotransferase monomer: strong evidence
- bioF (b0776), 8-amino-7-oxononanoate synthase monomer: strong evidence
